ATP synthase subunit c (atpE, b3737, UniProt P68699); also called ATP synthase F(0) sector subunit c, Dicyclohexylcarbodiimide-binding protein, F-type ATPase subunit c, F-ATPase subunit c, Lipid-binding protein

Organism: Escherichia coli K-12 MG1655
Location: Cell inner membrane; Multi-pass membrane protein
General function: Involved in hydrogen ion transmembrane transporter activity
Specific function: Key component of the F(0) channel; it plays a direct role in translocation across the membrane. A homomeric c-ring of 10 subunits forms the central stalk rotor element with the F(1) delta and epsilon subunits

Pathways
Oxidative phosphorylation (PW000919); purine nucleotides de novo biosynthesis (PW000910); purine nucleotides de novo biosynthesis 1435709748 (PW000960); purine nucleotides de novo biosynthesis 2 (PW002033)

Reactions
Adenosine diphosphate + Phosphate + 4 Hydrogen ion + ADP <=> Water + 3 Hydrogen ion + Adenosine triphosphate

Metabolites
Adenosine triphosphate; ADP; Hydrogen ion; Phosphate; Water

Gene Ontology
Component: macromolecular complex; protein complex; proton-transporting ATP synthase complex, coupling factor F(o); proton-transporting two-sector ATPase complex, proton-transporting domain
Function: cation transmembrane transporter activity; hydrogen ion transmembrane transporter activity; inorganic cation transmembrane transporter activity; ion transmembrane transporter activity; monovalent inorganic cation transmembrane transporter activity; substrate-specific transmembrane transporter activity; transmembrane transporter activity; transporter activity
Process: ATP biosynthetic process; ATP synthesis coupled proton transport; cellular nitrogen compound metabolic process; metabolic process; nitrogen compound metabolic process; nucleobase, nucleoside and nucleotide metabolic process; nucleobase, nucleoside, nucleotide and nucleic acid metabolic process; nucleoside phosphate metabolic process; nucleotide metabolic process; purine nucleoside triphosphate biosynthetic process; purine nucleotide biosynthetic process; purine nucleotide metabolic process; purine ribonucleoside triphosphate biosynthetic process

References
PMID 9278503, PMID 7686882, PMID 15919996, PMID 6193778, PMID 6272190, PMID 7849023, PMID 9636021, PMID 9237612, PMID 16738553, PMID 6309138, PMID 11320246, PMID 6266400, PMID 6278247, PMID 1385726, PMID 10580496, PMID 6446460, PMID 6395859